Estrogens
Rattus norvegicus, Comparative Toxicogenomics Database, MeSH D004967

Estrogens affects the expression of mRNA:
- Areg, Bsn, Cdh2, Npy1r, Rbbp8 (PMID 15473135)
- Col1a2, Postn, Runx2, Sparc (PMID 24098073)
- Scnn1a, Scnn1b, Scnn1g (PMID 17939260)
- Bdnf, Chat (PMID 15893308)

Estrogens results in increased expression of protein:
- Cycs, Esr1, Nfe2l1, Sod2 (PMID 15994367)
- Egfr, Fos, Pgr (PMID 21258428)
- Cyp2a1 (PMID 2785912)
- Mki67 (PMID 16800253)
- Prl (PMID 19744546)

Estrogens results in increased expression of mRNA:
- Cish, Socs1, Socs3 (PMID 18325991)
- Aurka (PMID 12124350)
- Cftr (PMID 16051669)
- Egfr (PMID 21258428)
- Fst (PMID 8612495)
- Igf2 (PMID 14669216)
- Prl (PMID 7342713)

Estrogens deficiency results in increased expression of protein:
- Ccl2, Ccl3, Cxcl1, Selp, Vcam1 (PMID 19553526)
- Gfap, Maoa (PMID 30565903)

Estrogens affects the expression of protein:
- Scnn1a, Scnn1b, Scnn1g (PMID 17939260)
- Bglap, Il6 (PMID 24098073)

Estrogens results in decreased expression of mRNA:
- Rhoa, Rock1, Rock2 (PMID 20970835)
- Igfbp6 (PMID 14669216)
- Nos2 (PMID 16850686)

Estrogens deficiency results in decreased expression of protein:
- Nanog, Pou5f1, Sox2 (PMID 31108107)
- Rbfox3, Tph2 (PMID 30565903)

Estrogens deficiency results in decreased expression of mRNA:
- Ctnnb1, Srsf7, Tph2, Zrsr2 (PMID 30565903)

Estrogens deficiency results in increased expression of mRNA:
- Clasrp, Srsf7 (PMID 30565903)
- Gnrh1 (PMID 28161095)

Estrogens results in decreased expression of protein:
- Cyp2e1 (PMID 2785912)
- Lhb (PMID 19729004)
- Th (PMID 19744546)

Estrogens results in increased phosphorylation of protein:
- Mapk1, Mapk3, Pgr (PMID 21258428)

Estrogens deficiency results in increased secretion of protein:
- Fshb, Lhb (PMID 28161095)

Estrogens results in increased activity of protein:
- Cs (PMID 15994367)

Estrogens affects the activity of protein:
- Esr1 (PMID 15893308)

Estrogens deficiency results in increased expression of protein alternative form:
- Esr2 (PMID 30565903)

Estrogens deficiency results in increased methylation of promoter:
- Phgdh (PMID 31108107)

Interactions in context:
- [Progesterone co-treated with Estrogens] affects the localization of AQP1 protein (PMID 16452730)
- [Progesterone co-treated with Estrogens] affects the localization of AQP5 protein (PMID 16452730)
- Estrogens promotes the reaction [Progesterone results in increased expression of AREG mRNA] (PMID 21258428)
- [Progesterone co-treated with Estrogens] results in increased expression of AREG protein (PMID 21258428)
- [Estrogens co-treated with Progesterone] inhibits the reaction [Methylnitrosourea results in increased expression of AURKA mRNA] (PMID 12124350)
- benazepril inhibits the reaction [Estrogens deficiency results in increased expression of CCL2 protein] (PMID 19553526)
- Estradiol inhibits the reaction [Estrogens deficiency results in increased expression of CCL2 protein] (PMID 19553526)
- Losartan inhibits the reaction [Estrogens deficiency results in increased expression of CCL2 protein] (PMID 19553526)
- benazepril inhibits the reaction [Estrogens deficiency results in increased expression of CCL3 protein] (PMID 19553526)
- Estradiol inhibits the reaction [Estrogens deficiency results in increased expression of CCL3 protein] (PMID 19553526)
- Losartan inhibits the reaction [Estrogens deficiency results in increased expression of CCL3 protein] (PMID 19553526)
- Estrogens results in increased expression of and results in increased activity of CFTR protein (PMID 16051669)
- Estrogens inhibits the reaction [PRL protein results in increased expression of CISH mRNA] (PMID 18325991)
- Progesterone inhibits the reaction [Estrogens results in increased expression of CISH mRNA] (PMID 18325991)
- Estradiol inhibits the reaction [Estrogens deficiency results in increased expression of CLASRP mRNA] (PMID 30565903)
- 2,3-bis(4-hydroxyphenyl)-propionitrile inhibits the reaction [Estrogens deficiency results in decreased expression of CTNNB1 mRNA] (PMID 30565903)
- Estradiol inhibits the reaction [Estrogens deficiency results in increased expression of CTNNB1 protein alternative form] (PMID 30565903)
- benazepril inhibits the reaction [Estrogens deficiency results in increased expression of CXCL1 protein] (PMID 19553526)
- Estradiol inhibits the reaction [Estrogens deficiency results in increased expression of CXCL1 protein] (PMID 19553526)
- Losartan inhibits the reaction [Estrogens deficiency results in increased expression of CXCL1 protein] (PMID 19553526)
- CYP19A1 protein affects the chemical synthesis of Estrogens (PMID 16080194)
- [Estrogens co-treated with Progesterone] results in increased expression of EGFR mRNA (PMID 21258428)
- [Estrogens co-treated with Progesterone] results in increased expression of EGFR protein (PMID 21258428)
- 2,3-bis(4-hydroxyphenyl)-propionitrile inhibits the reaction [Estrogens deficiency results in increased expression of ESR2 protein alternative form] (PMID 30565903)
- Estradiol inhibits the reaction [Estrogens deficiency results in increased expression of ESR2 protein alternative form] (PMID 30565903)
- [Estrogens co-treated with Progesterone] results in increased expression of FOS protein (PMID 21258428)
- tributyltin inhibits the reaction [Estrogens deficiency results in increased secretion of FSHB protein] (PMID 28161095)
- Pentobarbital inhibits the reaction [Estrogens results in increased expression of FST mRNA] (PMID 8612495)
- [Estrogens co-treated with Progesterone] results in increased expression of GAL mRNA (PMID 7512492)
- Pentobarbital inhibits the reaction [[Estrogens co-treated with Progesterone] results in increased expression of GAL mRNA] (PMID 7512492)
- Phenoxybenzamine inhibits the reaction [[Estrogens co-treated with Progesterone] results in increased expression of GAL mRNA] (PMID 7512492)
- Estradiol affects the reaction [Estrogens deficiency results in increased expression of GFAP protein alternative form] (PMID 30565903)
- tributyltin inhibits the reaction [Estrogens deficiency results in increased expression of GNRH1 mRNA] (PMID 28161095)
- Tetrachlorodibenzodioxin inhibits the reaction [Estrogens results in increased expression of IGF2 mRNA] (PMID 14669216)
- Tetrachlorodibenzodioxin inhibits the reaction [Estrogens results in decreased expression of IGFBP6 mRNA] (PMID 14669216)
- IL6 protein results in decreased secretion of Estrogens (PMID 25447322)
- [Estrogens co-treated with Progesterone] results in increased phosphorylation of JUN protein (PMID 21258428)
- tributyltin inhibits the reaction [Estrogens deficiency results in increased secretion of LHB protein] (PMID 28161095)
- Estradiol affects the reaction [Estrogens deficiency results in increased expression of MAOA protein alternative form] (PMID 30565903)
- Bromocriptine promotes the reaction [Estrogens results in increased phosphorylation of and affects the localization of MAPK1 protein] (PMID 19595700)
- Estrogens results in increased phosphorylation of and affects the localization of MAPK1 protein (PMID 19595700)
- [Progesterone co-treated with Estrogens] results in increased phosphorylation of MAPK1 protein (PMID 21258428)
- Bromocriptine promotes the reaction [Estrogens results in increased phosphorylation of and affects the localization of MAPK3 protein] (PMID 19595700)
- Estrogens results in increased phosphorylation of and affects the localization of MAPK3 protein (PMID 19595700)
- [Progesterone co-treated with Estrogens] results in increased phosphorylation of MAPK3 protein (PMID 21258428)
- [Estrogens co-treated with Progesterone] results in increased expression of MKI67 protein (PMID 16800253)
- tanshinone inhibits the reaction [Estrogens deficiency results in decreased expression of NANOG protein] (PMID 31108107)
- [Progesterone co-treated with Estrogens] results in increased expression of PCNA protein (PMID 21258428)
- Estrogens affects the reaction [Tetrachlorodibenzodioxin results in increased expression of PGR mRNA] (PMID 15570619)
- Estrogens affects the reaction [Tetrachlorodibenzodioxin results in increased expression of PGR protein] (PMID 15570619)
- [Estrogens co-treated with Progesterone] results in increased phosphorylation of PGR protein (PMID 21258428)
- tanshinone inhibits the reaction [Estrogens deficiency results in increased methylation of PHGDH promoter] (PMID 31108107)
- tanshinone inhibits the reaction [Estrogens deficiency results in decreased expression of POU5F1 protein] (PMID 31108107)
- Bromocriptine promotes the reaction [Estrogens results in increased expression of and results in increased cleavage of PRKCD protein] (PMID 19595700)
- Estrogens results in increased expression of and results in increased cleavage of PRKCD protein (PMID 19595700)
- Estrogens inhibits the reaction [PRL protein results in increased expression of SOCS1 mRNA] (PMID 18325991)
- Estradiol promotes the reaction [Estrogens deficiency results in decreased expression of RBFOX3 protein] (PMID 30565903)
- Estrogens affects the activity of [SCNN1A protein binds to SCNN1B protein binds to SCNN1G protein] (PMID 17939260)
- Estradiol inhibits the reaction [Estrogens deficiency results in increased expression of SELP protein] (PMID 19553526)
- Losartan inhibits the reaction [Estrogens deficiency results in increased expression of SELP protein] (PMID 19553526)
- Progesterone inhibits the reaction [Estrogens results in increased expression of SOCS1 mRNA] (PMID 18325991)
- Progesterone inhibits the reaction [Estrogens results in increased expression of SOCS3 mRNA] (PMID 18325991)
- tanshinone inhibits the reaction [Estrogens deficiency results in decreased expression of SOX2 protein] (PMID 31108107)
- 2,3-bis(4-hydroxyphenyl)-propionitrile inhibits the reaction [Estrogens deficiency results in decreased expression of SRSF7 mRNA] (PMID 30565903)
- 4,4',4''-(4-propyl-((1)H)-pyrazole-1,3,5-triyl) tris-phenol inhibits the reaction [Estrogens deficiency results in decreased expression of SRSF7 mRNA] (PMID 30565903)
- Estradiol inhibits the reaction [Estrogens deficiency results in increased expression of SRSF7 mRNA] (PMID 30565903)
- [Progesterone co-treated with Estrogens] results in increased expression of TNFSF11 mRNA (PMID 21258428)
- 2,3-bis(4-hydroxyphenyl)-propionitrile inhibits the reaction [Estrogens deficiency results in decreased expression of TPH2 mRNA] (PMID 30565903)
- Estradiol inhibits the reaction [Estrogens deficiency results in increased expression of TPH2 mRNA] (PMID 30565903)
- Estradiol inhibits the reaction [Estrogens deficiency results in increased expression of TPH2 protein] (PMID 30565903)
- Estradiol inhibits the reaction [Estrogens deficiency results in increased expression of VCAM1 protein] (PMID 19553526)
- Losartan inhibits the reaction [Estrogens deficiency results in increased expression of VCAM1 protein] (PMID 19553526)
- [Progesterone co-treated with Estrogens] results in increased expression of WNT4 mRNA (PMID 21258428)
- 2,3-bis(4-hydroxyphenyl)-propionitrile inhibits the reaction [Estrogens deficiency results in decreased expression of ZRSR2 mRNA] (PMID 30565903)
- Estradiol inhibits the reaction [Estrogens deficiency results in decreased expression of ZRSR2 mRNA] (PMID 30565903)

Effects on cell and tissue processes:
- [Tamoxifen co-treated with Estrogens] results in increased apoptotic process, in Lactotrophs (PMID 12747936)
- Estrogens deficiency results in increased bone resorption, in Femur (PMID 30639440)
- PTH protein inhibits the reaction [Estrogens deficiency results in increased bone resorption], in Femur (PMID 30639440)
- PTH protein promotes the reaction [Vitamin K 2 inhibits the reaction [Estrogens deficiency results in increased bone resorption]], in Femur (PMID 30639440)
- Vitamin K 2 inhibits the reaction [Estrogens deficiency results in increased bone resorption], in Femur (PMID 30639440)
- Vitamin K 2 promotes the reaction [PTH protein inhibits the reaction [Estrogens deficiency results in increased bone resorption]], in Femur (PMID 30639440)
- Estrogens results in decreased calcium-mediated signaling, in Neutrophils (PMID 16617133)
- [6-hydroxy-5-((p- sulfophenyl)azo)-2-naphthalenesulfonic acid disodium salt affects estrogen metabolic process] which results in increased abundance of Estrogens, in Serum (PMID 39197506)
- [[6-hydroxy-5-((p- sulfophenyl)azo)-2-naphthalenesulfonic acid disodium salt co-treated with Methylnitrosourea] affects estrogen metabolic process] which results in increased abundance of Estrogens, in Serum (PMID 39197506)
- Curcumin inhibits the reaction [[Lamotrigine affects estrogen metabolic process] which results in decreased abundance of Estrogens], in Serum (PMID 38050455)
- [furan affects estrogen metabolic process] which results in decreased abundance of Estrogens, in Plasma (PMID 32174189)
- [Lamotrigine affects estrogen metabolic process] which results in decreased abundance of Estrogens, in Serum (PMID 38050455)
- [Letrozole affects estrogen metabolic process] which results in increased abundance of Estrogens, in Serum (PMID 39032681)
- [Saccharin affects estrogen metabolic process] which results in increased abundance of Estrogens, in Serum (PMID 39032681)
- Saccharin promotes the reaction [[Letrozole affects estrogen metabolic process] which results in increased abundance of Estrogens], in Serum (PMID 39032681)
- [tributyltin affects estrogen metabolic process] which results in decreased abundance of Estrogens, in Serum (PMID 26873547)
- Estrogens deficiency results in increased negative regulation of bone mineralization, in Femur (PMID 30639440)
- PTH protein inhibits the reaction [Estrogens deficiency results in increased negative regulation of bone mineralization], in Femur (PMID 30639440)
- PTH protein promotes the reaction [Vitamin K 2 inhibits the reaction [Estrogens deficiency results in increased negative regulation of bone mineralization]], in Femur (PMID 30639440)
- Vitamin K 2 inhibits the reaction [Estrogens deficiency results in increased negative regulation of bone mineralization], in Femur (PMID 30639440)
- Vitamin K 2 promotes the reaction [PTH protein inhibits the reaction [Estrogens deficiency results in increased negative regulation of bone mineralization]], in Femur (PMID 30639440)
- Estrogens deficiency results in increased negative regulation of bone trabecula formation, in Femur (PMID 30639440)
- PTH protein inhibits the reaction [Estrogens deficiency results in increased negative regulation of bone trabecula formation], in Femur (PMID 30639440)
- PTH protein promotes the reaction [Vitamin K 2 inhibits the reaction [Estrogens deficiency results in increased negative regulation of bone trabecula formation]], in Femur (PMID 30639440)
- Vitamin K 2 inhibits the reaction [Estrogens deficiency results in increased negative regulation of bone trabecula formation], in Femur (PMID 30639440)
- Vitamin K 2 promotes the reaction [PTH protein inhibits the reaction [Estrogens deficiency results in increased negative regulation of bone trabecula formation]], in Femur (PMID 30639440)
- [Enzyme Inhibitors results in decreased activity of PHGDH protein] inhibits the reaction [tanshinone inhibits the reaction [Estrogens deficiency results in increased negative regulation of mesenchymal stem cell proliferation]], in Bone Marrow, Stromal Cells, Cells, Cultured (PMID 31108107)
- Estrogens deficiency results in increased negative regulation of mesenchymal stem cell proliferation, in Bone Marrow, Stromal Cells, Cells, Cultured (PMID 31108107)
- tanshinone inhibits the reaction [Estrogens deficiency results in increased negative regulation of mesenchymal stem cell proliferation], in Bone Marrow, Stromal Cells, Cells, Cultured (PMID 31108107)
- [Enzyme Inhibitors results in decreased activity of PHGDH protein] inhibits the reaction [tanshinone inhibits the reaction [Estrogens deficiency results in increased negative regulation of somatic stem cell population maintenance]], in Bone Marrow, Stromal Cells, Cells, Cultured (PMID 31108107)
- Estrogens deficiency results in increased negative regulation of somatic stem cell population maintenance, in Bone Marrow, Stromal Cells, Cells, Cultured (PMID 31108107)
- tanshinone inhibits the reaction [Estrogens deficiency results in increased negative regulation of somatic stem cell population maintenance], in Bone Marrow, Stromal Cells, Cells, Cultured (PMID 31108107)
- Estrogens results in decreased neutrophil activation, in Neutrophils (PMID 16617133)
- [Enzyme Inhibitors results in decreased activity of PHGDH protein] inhibits the reaction [tanshinone inhibits the reaction [Estrogens deficiency results in increased positive regulation of cellular senescence]], in Bone Marrow, Stromal Cells, Cells, Cultured (PMID 31108107)
- Estrogens deficiency results in increased positive regulation of cellular senescence, in Bone Marrow, Stromal Cells, Cells, Cultured (PMID 31108107)
- tanshinone inhibits the reaction [Estrogens deficiency results in increased positive regulation of cellular senescence], in Bone Marrow, Stromal Cells, Cells, Cultured (PMID 31108107)
- Diethylstilbestrol affects the reaction [Estrogens results in increased regulation of transcription by RNA polymerase II], in Uterus (PMID 27478869)
- Estrogens results in increased regulation of transcription by RNA polymerase II, in Uterus (PMID 27478869)
- Genistein affects the reaction [Estrogens results in increased regulation of transcription by RNA polymerase II], in Uterus (PMID 27478869)
- Estrogens results in decreased response to oxidative stress, in Stomach (PMID 19729004)
- Estrogens results in decreased response to oxidative stress, in Tissues (PMID 16917021)
- Estrogens results in increased response to oxidative stress, in Stomach (PMID 19729004)
- Yohimbine inhibits the reaction [Estrogens results in decreased response to oxidative stress], in Stomach (PMID 19729004)
